Pathway figure: Mechanism by which tannins regulate the intestinal microbiota
Paper: Tannins as Therapeutic Agents for Ulcerative Colitis: Mechanisms and Prospects in Regulating Gut Inflammatory-Oxidative Homeostasis. Yanling Li, et al. Molecules. 2026 Apr;31(7). PMC13074390, F5
Text mining of the figure suggests these Homo sapiens genes: HDAC4, HDAC6, HDAC1, HDAC3

Caption: Schematic diagram of the mechanism by which tannins regulate the intestinal microbiota. This diagram illustrates the multi-layered regulatory effects of tannins on gut microbiota and the subsequent formation of a gut health homeostasis loop in UC, with key clarifications on tannin binding and immune interactions: tannins do not directly interact with antibodies; their biological effects are initiated by targeting and remodeling the gut microbiota (the core upstream mechanism), and they exert indirect cellular regulation by binding to GPR43 (G protein-coupled receptor 43) on intestinal epithelial cells and immune cells (the only well-characterized receptor for tannin downstream signaling). Tannins first inhibit the colonization and proliferation of intestinal pathobionts (e.g., Escherichia coli) and enrich beneficial symbionts (e.g., Lactobacillus, Bifidobacterium), which promotes the production of short-chain fatty acids (SCFAs) by beneficial bacteria. SCFAs then activate GPR43 on intestinal cells, further inhibiting the TLR4/MyD88/NF-κB inflammatory signaling pathway, reducing pro-inflammatory cytokine secretion and promoting the differentiation of Treg cells to maintain immune homeostasis. Concurrently, tannin-induced microbiota remodeling upregulates the expression of intestinal tight junction proteins (e.g., ZO-1, Occludin) to repair the intestinal barrier, normalizes intestinal amino acid and carbohydrate metabolism, and ultimately forms a synergistic loop of microbiota remodeling-barrier repair-immune/metabolic homeostasis to alleviate intestinal inflammation and improve UC symptoms. Arrow explanation: Downward arrows (↓) indicate downregulation or inhibition; upward arrows (↑) indicate upregulation or activation; solid arrows (→) represent activation/signaling
